N-(1-deoxy-beta-D-fructopyranos-1-yl)-L-6-aminohexanoate + O2 + H2O = (1-deoxy-D-fructos-1-yl)amine + 6-oxohexanoate + H2O2
Rhea reaction RHEA:77899

Participants:
- N-(1-deoxy-beta-D-fructopyranos-1-yl)-L-6-aminohexanoate [N-(1-deoxy-β-D-fructopyranos-1-yl)-L-6-aminohexanoate zwitterion]: CHEBI:228169; formula C12H23NO7, charge 0; SMILES O=C([O-])CCCCC[NH2+]C[C@@]1(O)OC[C@@H](O)[C@@H](O)[C@@H]1O
- O2 [dioxygen]: CHEBI:15379; formula O2, charge 0; SMILES O=O
- H2O [water]: CHEBI:15377; formula H2O, charge 0; SMILES O
- (1-deoxy-D-fructos-1-yl)amine [(1-deoxy-D-fructos-1-yl)amine(1+)]: CHEBI:228165; formula C6H14NO5, charge 1; SMILES [NH3+]CC(=O)[C@@H](O)[C@H](O)[C@H](O)CO
- 6-oxohexanoate: CHEBI:18322; formula C6H9O3, charge -1; SMILES O=CCCCCC(=O)[O-]
- H2O2 [hydrogen peroxide]: CHEBI:16240; formula H2O2, charge 0; SMILES OO
Reaction SMILES (left to right): O=C([O-])CCCCC[NH2+]C[C@@]1(O)OC[C@@H](O)[C@@H](O)[C@@H]1O.O=O.[H]O[H]>>[NH3+]CC(=O)[C@@H](O)[C@H](O)[C@H](O)CO.O=CCCCCC(=O)[O-].[H]OO[H]
Status: approved, chemically balanced.
Specific form of: an N-(1-deoxy-beta-D-fructopyranos-1-yl)amine + O2 + H2O = (1-deoxy-D-fructos-1-yl)amine + an aldehyde + H2O2 (RHEA:77879)

Literature: PMID:7814378, PMID:8955117
